MNXR187517: reaction in the MetaNetX namespace

Reaction: 2 H(+) (MNXM1) + (2S)-1-O-(7Z,10Z)-hexadecadienoyl-2-O-linoleoyl-3-O-beta-D-galactopyranosyl-sn-glycerol (MNXM6594) + 2 Reduced-ferredoxins (MNXM681091) + O2 (MNXM735438) = 2 Oxidized-ferredoxins (MNXM588581) + 1-18:3-2-16:2-monogalactosyldiacylglycerol (MNXM7981) + 2 H2O (WATER)
Mass and charge balanced.

The same reaction in each source database:
- ModelSEED rxn47566: O2 + 2 H+ + 1-(9Z,12Z-octadecadienoyl)-2-(7Z,10Z-hexadecadienoyl)-3-O-beta-D-galactosyl-sn-glycerol + 2 Reduced-ferredoxins = 2 H2O + 1-(9Z,12Z,15Z-octadecatrienoyl)-2-(7Z,10Z-hexadecadienoyl)-3-O-beta-D-galactosyl-sn-glycerol + 2 Oxidized-ferredoxins
